# androgen receptor
KEGG ortholog K08557
Symbol: AR, NR3C4

[Pathways]
* Oocyte meiosis (map04114)
* map04900 (map04900)
* Pathways in cancer (map05200)
* Chemical carcinogenesis - receptor activation (map05207)
* Prostate cancer (map05215)

[Diseases]
* Prostate cancer (H00024)
* Spinal and bulbar muscular atrophy (SBMA) (H00062)
* Spinal muscular atrophy (H00455)
* Hypospadias (H02175)
* Androgen insensitivity syndrome (H02177)
* Hereditary prostate cancer (H02530)

[Functional classification]
* KEGG Orthology (KO) > Brite Hierarchies > Protein families: genetic information processing > Transcription factors
* KEGG Orthology (KO) > Brite Hierarchies > Protein families: signaling and cellular processes > Nuclear receptors
* Transcription factors > Eukaryotic type > Zinc finger > Cys4 estrogen receptor-like
* Nuclear receptors > 3. Estrogen like > 3C. 3-Ketosteroid receptor

[Genes in model organisms]
* Homo sapiens (human): AR
* Mus musculus (house mouse): Ar
* Rattus norvegicus (rat): Ar
* Danio rerio (zebrafish): ar

[Cross-references]
* GO: 0004882

[References]
* Lubahn DB et al. The human androgen receptor: complementary deoxyribonucleic acid cloning, sequence analysis and gene expression in prostate. Mol Endocrinol 2:1265-75 (1988) PMID:3216866
